AN13762
Type: synthetic organic

Targets:
-  (pIC50 7.1; plasmodium falciparum hb3; [3H]-hypoxanthine incorporation; PMID 28635296)
-  (pIC50 7.5; plasmodium falciparum w2; FACS analysis (YOYO-1 staining); PMID 28635296)
-  (pIC50 7.3; plasmodium falciparum dd2; [3H]-hypoxanthine incorporation; PMID 28635296)
-  (pIC50 7.2; plasmodium falciparum tm90c2a; [3H]-hypoxanthine incorporation; PMID 28635296)
-  (pIC50 7.4; plasmodium falciparum nf54; [3H]-hypoxanthine incorporation; PMID 28635296)
-  (pIC50 7.2; plasmodium falciparum k1; [3H]-hypoxanthine incorporation; PMID 28635296)
-  (pIC50 7.4; plasmodium falciparum 3d7; [3H]-hypoxanthine incorporation; PMID 28635296)
-  (pIC50 7.2; plasmodium falciparum v1/s; [3H]-hypoxanthine incorporation; PMID 28635296)
-  (pIC50 7.5; plasmodium falciparum 7g8; [3H]-hypoxanthine incorporation; PMID 28635296)
-  (pIC50 7.2; plasmodium falciparum d6; [3H]-hypoxanthine incorporation; PMID 28635296)